MNXR143966: 3-[(4R)-4-hydroxycyclohexa-1,5-dien-1-yl]-2-oxopropanoate isomerase

Reaction: 3-[(2Z,5R)-5-hydroxy-7-oxabicyclo[4.1.0]heptan-2-ylidene]-2-oxopropanoate = (3E)-3-[(1R,5R,6S)-5-hydroxy-7-oxabicyclo[4.1.0]heptan-2-ylidene]pyruvate
Mass and charge balanced.
Compounds:
- 3-[(2Z,5R)-5-hydroxy-7-oxabicyclo[4.1.0]heptan-2-ylidene]-2-oxopropanoate (MNXM147765; metacycM:CPD-17552), C9H9O5, charge -1, SMILES O=C([O-])C(=O)/C=C1/CC[C@@H](O)[C@@H]2O[C@H]12
- (3E)-3-[(1R,5R,6S)-5-hydroxy-7-oxabicyclo[4.1.0]heptan-2-ylidene]pyruvate (MNXM722914; chebi:84356), C9H9O5, charge -1, SMILES O=C([O-])C(=O)/C=C1\CC[C@@H](O)[C@@H]2O[C@H]12
EC numbers: 5.3.3.19 (3-[(4R)-4-hydroxycyclohexa-1,5-dien-1-yl]-2-oxopropanoate isomerase)

The same reaction in each source database:
- MetaCyc RXN-16300: 3-[(2E,5R)-5-hydroxy-7-oxabicyclo[4.1.0]heptan-2-ylidene]-2-oxopropanoate => 3-[(2Z,5R)-5-hydroxy-7-oxabicyclo[4.1.0]heptan-2-ylidene]-2-oxopropanoate
- ModelSEED rxn42793: 3-[(2E,5R)-5-hydroxy-7-oxabicyclo[4.1.0]heptan-2-ylidene]-2-oxopropanoate = 3-[(2Z,5R)-5-hydroxy-7-oxabicyclo[4.1.0]heptan-2-ylidene]-2-oxopropanoate
